Organism: Bacillus subtilis (strain 168)

Member: Thymidylate synthase 1, gene thyA1 (BSU17680), UniProt P0CI79, EC 2.1.1.45
  dUMP + (6R)-5,10-methylene-5,6,7,8-tetrahydrofolate = 7,8-dihydrofolate + dTMP [RHEA:12104]
  Location: Cytoplasm
  Function: Catalyzes the reductive methylation of 2'-deoxyuridine-5'-monophosphate (dUMP) to 2'-deoxythymidine-5'-monophosphate (dTMP) while utilizing 5,10-methylenetetrahydrofolate (mTHF) as the methyl donor and reductant in the reaction, yielding dihydrofolate (DHF) as a by-product. This enzymatic reaction provides an intracellular de novo source of dTMP, an essential precursor for DNA biosynthesis.
  Evidence for the pathway: by sequence model
Member: Thymidylate synthase 2, gene thyA2 (BSU21820), UniProt P11044, EC 2.1.1.45
  dUMP + (6R)-5,10-methylene-5,6,7,8-tetrahydrofolate = 7,8-dihydrofolate + dTMP [RHEA:12104]
  Location: Cytoplasm
  Function: Catalyzes the reductive methylation of 2'-deoxyuridine-5'-monophosphate (dUMP) to 2'-deoxythymidine-5'-monophosphate (dTMP) while utilizing 5,10-methylenetetrahydrofolate (mTHF) as the methyl donor and reductant in the reaction, yielding dihydrofolate (DHF) as a by-product. This enzymatic reaction provides an intracellular de novo source of dTMP, an essential precursor for DNA biosynthesis.
  Evidence for the pathway: by sequence model

Pathway: dTTP biosynthesis (pyrimidine metabolism) in Bacillus subtilis (strain 168).
